LAMB1
Type: protein
Organism: Homo sapiens
Identifier: P07942
Protein name: Laminin subunit beta-1

Targets:
- LAMB1 is a component of Laminin-1 (complex). PMID 7496033
- LAMB1 is a component of Laminin-10 (complex). PMID 11821406
- LAMB1 is a component of Laminin-8 (complex). PMID 10809728